Characterised fungal biosynthetic genes: beticolin 1 (FunBGCs)

Organism: Cercospora sp. JNU001

Genes, in cluster order
- BTG12 (WAU16872.1; 571 aa, +): major facilitator superfamily transporter BTG12

References: PMID 35862137